SynGO synapse annotation of Sipa1l2
GO-CAM causal activity model. Organism: Rattus norvegicus.
Rationale: SPAR2/SIPA1L2 is enriched in the PSD fraction of a PSD preparation from adult rat cerebellum (Figure 3d). It coimmunoprecipitates with ProSAP-interacting protein from the postsynaptic protein complex in rat cerebellar lysate (Figure 3e). Confocal imaging of dendrites from hippocampal neurons shows localization to postsynaptic spines (Figure 5c).. Experimental description: PSD preparation of adult rat cerebellum. Antibody against SIPA1L2 from rabbit and guinea pig were generated using the first 93 amino acids of rat SPAR2 expressed as glutathione-S- transferase (GST)-tagged fusion proteins in Escherichia coli BL21, purified, and used for generation of rabbit and guinea pig polyclonal antibodies. Co-immunoprecipitation of SPAR2 and ProSAPiP was performed from rat cerebellar lysates.
Gene products: Sipa1l2

Annotated activities:
1. activity of Sipa1l2 [PMID 17961154]
   occurs in: postsynaptic density, intracellular component (part of cerebellum) [PMID 17961154]